Pathway: polypeptide chain elongation
Organism: Stutzerimonas stutzeri (strain A1501) (Pseudomonas stutzeri)

Class: Protein biosynthesis

Member: Elongation factor P, gene efp (PST_2512), UniProt A4VMG3
  Location: Cytoplasm
  Function: Involved in peptide bond synthesis. Stimulates efficient translation and peptide-bond synthesis on native or reconstituted 70S ribosomes in vitro. Probably functions indirectly by altering the affinity of the ribosome for aminoacyl-tRNA, thus increasing their reactivity as acceptors for peptidyl transferase.
  Evidence for the pathway: by sequence model
